7,8-dihydroneopterin triphosphate biosynthesis in Escherichia coli O8 (strain IAI1)

Class: Cofactor biosynthesis

Sub-pathway: 7,8-dihydroneopterin triphosphate from GTP
Step 1 of 1: GTP cyclohydrolase 1, gene folE (ECIAI1_2231), UniProt B7M4Z9, EC 3.5.4.16
  GTP + H2O = 7,8-dihydroneopterin 3'-triphosphate + formate + H(+) [RHEA:17473]
  Evidence for the pathway: by sequence model
